A mathematical model (Homo sapiens)

Compartments: compartment (size 1)

Species
- B: initial 90000
- P: initial 1e+06; NCIT:C13356
- A: initial 1.5e+08
- T: initial 1e+08

Reactions
1. B cell formation: (nothing) => B
   rate = compartment * Function_for_formation_of_B_cell(a, u, B, k_1)
   NCIT:C25513
2. Removal of B cell: B => (nothing)
   rate = compartment * Function_for_Removal_of_B_cell(b, u, B)
   NCIT:C64914
3. Production of plasma cell: (nothing) => P
   modifier: B (raises the rate)
   rate = compartment * Function_for_production_of_plasma_cell(b, u, B)
   NCIT:C25513
4. Removal of plasma cell from system: P => (nothing)
   rate = compartment * Function_for_removal_of_plasma_cell_from_the_system(mu_1, P)
   NCIT:C64914
5. Production of antibody against tumor: (nothing) => A
   modifiers: B (raises the rate), P (raises the rate)
   rate = compartment * Function_for_Production_of_antibody_against_tumor(r_1, B, r_2, P)
   NCIT:C25513
6. Removal of antibody from the system: A => (nothing)
   rate = compartment * Function_for_removal_of_antibody_from_the_system(mu_2, A)
   NCIT:C64914
7. Formation of tumor cell: (nothing) => T
   rate = compartment * Function_for_formation_of_tumor_cell(r, T, k_2)
8. Removal of tumor cell by immune cell: T => (nothing)
   modifier: A (raises the rate)
   rate = compartment * Function_of_removal_of_tumor_cell(beta_1, A, T)
   NCIT:C64914

Functions
- Function_for_removal_of_plasma_cell_from_the_system(mu_1, P) = mu_1 * P
- Function_for_production_of_plasma_cell(b, u, B) = b * (1 - u) * B
- Function_for_formation_of_B_cell(a, u, B, k_1) = a * u * B * (1 - B / k_1)
- Function_for_Removal_of_B_cell(b, u, B) = b * (1 - u) * B
- Function_for_Production_of_antibody_against_tumor(r_1, B, r_2, P) = r_1 * B + r_2 * P
- Function_for_removal_of_antibody_from_the_system(mu_2, A) = mu_2 * A
- Function_of_removal_of_tumor_cell(beta_1, A, T) = beta_1 * A * T
- Function_for_formation_of_tumor_cell(r, T, k_2) = r * T * (1 - T / k_2)

Parameters
a = 0.1; b = 0.01; mu_1 = 0.01; k_1 = 1e+06; u = 0.1; r_1 = 100; r_2 = 1000; mu_2 = 6.884; r = 0.431; k_2 = 9.8e+08; beta_1 = 3.0218e+07

This is Sumana2018 - Mathematical modeling of cancer-immune system, considering the role of antibodies. (BioModels BIOMD0000000885).

Organism: Homo sapiens
Publication: PMID 29572780
Annotated as: NCIT:C15438, NCIT:C16295, NCIT:C19691

Mathematical modeling of cancer-immune system, considering the role of antibodies. Ghosh S1, Banerjee S2. Author information
Abstract
A mathematical model for the quantitative analysis of cancer-immune interaction, considering the role of antibodies has been proposed in this paper. The model is based on the clinical evidence, which states that antibodies can directly kill cancerous cells (Ivano et al. in J Clin Investig 119(8):2143-2159, 2009). The existence of transcritical bifurcation, which has been proved using Sotomayor theorem, provides strong biological implications. Through numerical simulations, it has been illustrated that under certain therapy (like monoclonal antibody therapy), which is capable of altering the parameters of the system, cancer-free state can be obtained. KEYWORDS:
Antibodies; B cells; Cancer cells; Global stability; Plasma cells; Transcritical bifurcation